# Alpers syndrome
KEGG disease H01389
Also called: Alpers-Huttenlocher syndrome; Diffuse cerebral sclerosis of Schilder; Hepatocerebral degeneration of childhood; Mitochondrial DNA depletion syndrome 4A
Category: Inherited metabolic disorder, Mitochondrial disease

Alpers syndrome is a rare mitochondrial disease associated with mutations in the POLG1 gene encoding the mitochondrial DNA polymerase gamma. Alpers syndrome affects children and young adults and is characterized by the clinical triad of refractory seizures, psychomotor regression, and characteristic liver disease. The tempo of disease progression and onset varies among patients. The majority of patients are healthy before disease onset, and seizures herald the disorder in most patients.

## Genes
POLG (DNA polymerase gamma, catalytic subunit)

## Parent group
Mitochondrial DNA depletion syndrome
Mitochondrial disease

## Classification
Human diseases in ICD-11 classification > 05 Endocrine, nutritional or metabolic diseases > Metabolic disorders > Inborn errors of metabolism > 5C53  Inborn errors of energy metabolism

## Comment
(The most common mutation) A467T
(Juvenile-onset) W748S G848S E1143G E873X

## Cross-references
ICD-11: 5C53.20
ICD-10: G31.8
MeSH: D002549
OMIM: 203700

## References
Saneto RP et al. Alpers-Huttenlocher syndrome. Pediatr Neurol 48:167-78 (2013) doi:10.1016/j.pediatrneurol.2012.09.014
Uusimaa J et al. Homozygous W748S mutation in the POLG1 gene in patients with juvenile-onset Alpers syndrome and status epilepticus. Epilepsia 49:1038-45 (2008) doi:10.1111/j.1528-1167.2008.01544.x
Nguyen KV et al. POLG mutations in Alpers syndrome. Neurology 65:1493-5 (2005) doi:10.1212/01.wnl.0000182814.55361.70
